Pathway figure: Diterpene biosynthesis
Paper: Gene Discovery of Modular Diterpene Metabolism in Nonmodel Systems. Philipp Zerbe, et al. Plant Physiol. 2013 Jun;162(2):1073-1091. PMC3668041, Figure 1

Caption: Diterpene biosynthesis. Schematic of proposed pathways leading from 1 to pseudolaric acid B 2, cis-abienol 3, triptolide 4, oridonin 5, carnosol 6, marrubiin 7, forskolin 8, grindelic acid 9, ingenol-3-angelate 10, and jatrophone 11. These diterpenes are formed by bifunctional class I or class I/II enzymes or pairs of monofunctional class II and class I , catalyzing the cycloisomerization of into distinct diterpene scaffolds. Products of can undergo various functional modifications primarily through the activity of enzymes. Considering the modular organization of diterpene specialized metabolism (e.g. ), we showed the variable and enzyme modules as “LEGO-like” blocks. This is conceptually modified from , who referred to the five-carbon units of terpenoids as “LEGO” blocks. Here, the different colors of the modules indicate variations of the γβα three-domain structure of plant ; a red “X” indicates loss of function of class I or class II activity. Recombining and enzyme modules of diterpene pathway may allow for production of known and new diterpenes through metabolic engineering or synthetic biology.
